Curated chemical-gene interactions, Comparative Toxicogenomics Database
Organism: Mus musculus

Interactions in context:
- the compound binds to and results in increased activity of ADORA3 protein (PMID 18727925)
- [the compound binds to and results in increased activity of ADORA3 protein] which results in decreased susceptibility to cobaltous chloride (PMID 18727925)
- ADORA3 protein affects the susceptibility to the compound (PMID 20132822)

Compound: 2-chloro-N(6)-(3-iodobenzyl)adenosine-5'-N-methyluronamide (MeSH C090034)
